Organism: Homo sapiens
Category: Metabolite Pathway / Metabolic

Summary:
Samarium (153Sm) lexidronam is a drug that is not metabolized by the human body as determined by current research and biotransformer analysis. Samarium (153Sm) lexidronam passes through the liver and is then excreted from the body mainly through the kidney.

Proteins:
Solute carrier organic anion transporter family member 1B1 (SLCO1B1, Q9Y6L6)

Compounds and other labels in the diagram:
Liver

References:
PMID 29126136, PMID 10358072, PMID 10601278, PMID 10644574

Pathway: Samarium (153Sm) lexidronam Drug Metabolism (SMP0130516, PW132184)